Regulon: NsrR regulon
Organism: Vibrio splendidus LGP32
Source: RegPrecise 3
Regulator type: Transcription factor
Regulation mode: repressor
Size: 2 genes in 1 operons
Method: comparative genomics reconstruction; positions are relative to the first gene's start codon
Biological process: Nitrosative stress response
Effector: Nitric oxide
Regulator family: Rrf2
Regulator locus tag: VS_0945
Regulog: NsrR - Vibrionales

Regulated operons:
- nsrR-nnrS. Site: GATTCATAATAAATACATC at -41 (score 5.3). Genes: nsrR (VS_0945): Nitrite-sensitive transcriptional repressor NsrR; nnrS (VS_0946): NnrS protein involved in response to NO.
